Reaction: Ibuprofen-S (MNXM1093222) [side 1] + H(+) (MNXM1) [side 2] + ADP (MNXM40333) [side 2] + phosphate (MNXM9) [side 2] = Ibuprofen-S (MNXM1093222) [side 2] + ATP (MNXM3) [side 2] + H2O (WATER) [side 2]
Mass and charge balanced. Transport between compartments.
Compounds:
- Ibuprofen-S (MNXM1093222; biggM:ibup__S)
- H(+) (MNXM1; mnx:PROTON), H, charge 1, SMILES [H+]
- ADP (MNXM40333; chebi:456216), C10H12N5O10P2, charge -3, SMILES NC1=NC=NC2=C1N=CN2[C@@H]1O[C@H](COP(=O)([O-])OP(=O)([O-])[O-])[C@@H](O)[C@H]1O
- phosphate (MNXM9; chebi:43474), HO4P, charge -2, SMILES [H]OP(=O)([O-])[O-]
- ATP (MNXM3; chebi:30616), C10H12N5O13P3, charge -4, SMILES NC1=NC=NC2=C1N=CN2[C@@H]1O[C@H](COP(=O)([O-])OP(=O)([O-])OP(=O)([O-])[O-])[C@@H](O)[C@H]1O
- H2O (WATER; mnx:WATER), H2O, charge 0, SMILES [H]O[H]

The same reaction in each source database:
- BiGG: ADP C10H12N5O10P2 [cytosol] + H+ [cytosol] + Phosphate [cytosol] + Ibuprofen-S [extracellular] = ATP C10H12N5O13P3 [cytosol] + H2O H2O [cytosol] + Ibuprofen-S [cytosol]

Names: Biliary excretion of ibuprofen from hepatocytes

Source identifiers: BiGG IBUP_Stbc
MetaNetX MNXR158966
